Automatic matches of the figure's words to Homo sapiens gene names (unchecked): CD47, SYK, CGAS, IRF3, CAT, NLRP3

Caption: PD-L1 monoclonal antibody improves left ventricular function by modulating the CD47/SHP2/SIRPα/SYK/FcγR signaling pathway in tumor-associated macrophages, thereby inhibiting cGAMP expression.(schematic diagram)
Paper: PD-L1 monoclonal antibody alleviated MI injury of left ventricular function via modulating CD47/SHP2/SIRPα/SYK/FcγR signalings in tumor associated macrophages. Deyou Kong, et al. Sci Rep. 2025;15(NA). PMC11748645, F8
Pathway figure: PD-L1 monoclonal antibody improves left ventricular function by modulating the CD47/SHP2/SIRPA/SYK/FcGR signaling pathway in tumor-associated macrophages, thereby inhibiting cGAMP expression
